ninl (ZFIN:ZDB-GENE-130530-768)
Organism: Danio rerio
Type: Gene Ontology causal activity model

Annotated activities:
- ninl acts causally upstream of or within photoreceptor cell outer segment organization [genetic interaction: PMID 26485645]
- ninl acts causally upstream of or within eye photoreceptor cell development [mutant phenotype: PMID 26485645]
Other statements:
- ninl (located in ciliary basal body) [direct assay: PMID 26485645]